Schematic summarizing the effects of lactate on intracellular signaling in muscle
Lactate as a fulcrum of metabolism. George A. Brooks. Redox Biol. 2020 Aug;35:101454. PMC7284908, F5

Schematic summarizing the effects of lactate on intracellular signaling in muscle. Contractions stimulate glycolysis and subsequent lactate production and accumulation. In combination, lactate accumulation and mitochondrial respiration induce ROS production. A ROS-sensitive transcriptome is activated, which elicits many cell responses seen in the response to exercise, including MCT1 expression, mitochondrial biogenesis, and the production of antioxidant enzymes (e.g., GPx). In this figure, novel signaling effects described in the present report (solid arrows) are shown. ROS generation (left side of figure) is responsible for regulating MCT1 expression. For mitochondrial biogenesis (right side), it is likely that the lactate-signaling pathway merges with calcium (Ca++) signaling as contractions increase cytosolic Ca++ flux. By itself, lactate increases expressions of slow type troponin I (TnI) and myogenin that are also known to be responsive to Ca++ flux via calcineurin (CaN). ROS can increase intracellular Ca++ that raises CaMK activity. As well, free Ca++ can also activate CaMK. Lactate elicits a large number of adaptive responses, which coordinate metabolism as a functional adaptation to exercise in skeletal muscle cells such as proliferation of the lactate oxidation complex; from Ref. [].
